SBML model, repository sybila/casq-fork: aeon_models model_map2 (part 3 of 3)

Created by CaSQ 1.3.1

- PPID_phosphorylated: level 1 if sa357 = 1; otherwise 0
   inputs: GSK3B_Mitochondria (activates)
   References_begin: We postulate a model in which ERK activation inhibits GSK3 activity (by phosphorylation), its association to CYPD, and CYPD phosphorylation (by GSK3), leading to PTP desensitisation. PMID:20080742 References_end
- GSK3B_phosphorylated_Mitochondria: level 1 if sa357 = 1 and sa356 = 1; otherwise 0
   inputs: GSK3B_Mitochondria (activates), ERK_phosphorylated_phosphorylated_Mitochondria (activates)
   References_begin: We postulate a model in which ERK activation inhibits GSK3 activity (by phosphorylation), its association to CYPD, and CYPD phosphorylation (by GSK3), leading to PTP desensitisation. PMID:20080742 References_end
- CTNNB1_phosphorylated: level 1 if sa344 = 1 and sa343 = 1; otherwise 0
   inputs: CTNNB1_Cytoplasm (activates), GSK3B_Cytoplasm (activates)
   References_begin: Phosphorylation of beta-catenin (CTNNB1) by GSK-3beta (GSK3B) causes its degradation PMID:16039586 References_end
- GADD45: level 1 if sa657 = 1; otherwise 0
   inputs: GADD45_gene (activates)
   References_begin: Translation References_end
- MAP3K5: level 1 if csa96 = 1 and sa388 = 1; otherwise 0
   inputs: TXN/MAP3K5_complex (activates), ROS_simple_molecule (activates)
   References_begin: TNF-dependent production of ROS triggers the dissociation of Trx from ASK1. PMID:12655147 References_end
- TXN: level 1 if csa96 = 1 and sa388 = 1; otherwise 0
   inputs: TXN/MAP3K5_complex (activates), ROS_simple_molecule (activates)
   References_begin: TNF-dependent production of ROS triggers the dissociation of Trx from ASK1. PMID:12655147 References_end
- ROS_simple_molecule: level 1 if csa75 = 1 or csa72 = 1; otherwise 0
   inputs: TNFRSF1B/TRAF2_complex (activates), TNFRSF1A/TRADD/TRAF2_complex (activates)
   References_begin: TRAF2 activation triggers a ROS pulse that causes the dissociation of Trx from ASK1. PMID:11274345 References_end References_begin: TRAF2 activation triggers a ROS pulse that causes the dissociation of Trx from ASK1. PMID:11274345 References_end
- MAP2K4_phosphorylated_phosphorylated: level 1 if csa89 = 1 or csa100 = 1 or csa91 = 1 or csa98 = 1 or csa82 = 1 or csa95 = 1 or sa530 = 1; otherwise 0
   inputs: RTK/GRB2/SOS/RAS/MAP3K1_complex (activates), RTK/GRB2/SOS/RAS/MAP3K2_3_complex (activates), TNFRSF1A/TRADD/TRAF2/RIP1K/MAP3K5_complex (activates), TNFRSF1B/TRAF2/MAP3K5_complex (activates), TGFBR1/TGFBR2/TAB/MAP3K7_complex (activates), GADD45/MAP3K4_complex (activates), TAOK_phosphorylated (activates)
   References_begin: MLK3 and MLK2, two MAP3Ks of JNK pathway, can interact with Rac1 in a GTP-dependent manner. MEKK2 and MEKK3 can activate JNK, p38 and ERK pathways. TAO kinases are novel MAP3Ks that specifically regulate p38s. ASK1 is a MAP3K and can activate both JNK and p38 pathways. MEKK1 selectively activates the endogenous JNK pathway. MEKK1 can activate MEK4 and MEK7 in vivo. MEKK4 is a MAP3K and can activate both JNK and p38 pathways. TAK1 is a MAP3K. It is able to activate both JNK and p38 pathways. Endogenous TAK1 is activated by TGF-beta, IL-1 and TNF. TAK1 can phosphorylate and act
- MAP2K3_phosphorylated_phosphorylated: level 1 if csa91 = 1 or csa98 = 1 or sa530 = 1 or csa95 = 1; otherwise 0
   inputs: TNFRSF1A/TRADD/TRAF2/RIP1K/MAP3K5_complex (activates), TNFRSF1B/TRAF2/MAP3K5_complex (activates), TAOK_phosphorylated (activates), GADD45/MAP3K4_complex (activates)
   References_begin: MLK3 and MLK2, two MAP3Ks of JNK pathway, can interact with Rac1 in a GTP-dependent manner. MEKK2 and MEKK3 can activate JNK, p38 and ERK pathways. TAO kinases are novel MAP3Ks that specifically regulate p38s. ASK1 is a MAP3K and can activate both JNK and p38 pathways. MEKK1 selectively activates the endogenous JNK pathway. MEKK1 can activate MEK4 and MEK7 in vivo. MEKK4 is a MAP3K and can activate both JNK and p38 pathways. TAK1 is a MAP3K. It is able to activate both JNK and p38 pathways. Endogenous TAK1 is activated by TGF-beta, IL-1 and TNF. TAK1 can phosphorylate and act
- p38_phosphorylated_phosphorylated_Cytoplasm: level 1 if sa395 = 1 or sa403 = 1; otherwise 0
   inputs: MAP2K3_phosphorylated_phosphorylated (activates), MAP2K6_phosphorylated_phosphorylated (activates)
   References_begin: MEK3 and MEK6 are high selective for p38 activation (by phosphorylation). PMID:11274345 References_end
- JNK: level 1 if sa399 = 1; otherwise 0
   inputs: JNK_phosphorylated_phosphorylated_Cytoplasm (activates)
   References_begin: p38 is able to suppress RAS-dependent JNK activation (probably through PRAK and MK2). PMID:10978313 References_end
- JNK_phosphorylated_phosphorylated_Cytoplasm: level 1 if (sa394 = 1 or sa401 = 1) and sa398 = 1; otherwise 0
   inputs: JNK (activates), MAP2K4_phosphorylated_phosphorylated (activates), MAP2K7_phosphorylated_phosphorylated (activates)
   References_begin: MEK4 and MEK7 can activate all JNK isoforms (by phosphorylation). PMID:11274345 References_end
- MAP2K7_phosphorylated_phosphorylated: level 1 if csa89 = 1 or csa90 = 1 or csa100 = 1 or csa92 = 1 or csa97 = 1 or csa94 = 1 or csa91 = 1 or csa98 = 1 or sa530 = 1; otherwise 0
   inputs: RTK/GRB2/SOS/RAS/MAP3K1_complex (activates), TNFRSF1A/TRADD/TRAF2/RIP1K/MAP3K1_complex (activates), RTK/GRB2/SOS/RAS/MAP3K2_3_complex (activates), TNFRSF1A/TRADD/TRAF2/RIP1K/MAP3K2_3_complex (activates), TNFRSF1B/TRAF2/MAP3K1_complex (activates), TNFRSF1B/TRAF2/MAP3K2_3_complex (activates), TNFRSF1A/TRADD/TRAF2/RIP1K/MAP3K5_complex (activates), TNFRSF1B/TRAF2/MAP3K5_complex (activates), TAOK_phosphorylated (activates)
   References_begin: MLK3 and MLK2, two MAP3Ks of JNK pathway, can interact with Rac1 in a GTP-dependent manner. MEKK2 and MEKK3 can activate JNK, p38 and ERK pathways. TAO kinases are novel MAP3Ks that specifically regulate p38s. ASK1 is a MAP3K and can activate both JNK and p38 pathways. MEKK1 selectively activates the endogenous JNK pathway. MEKK1 can activate MEK4 and MEK7 in vivo. MEKK4 is a MAP3K and can activate both JNK and p38 pathways. TAK1 is a MAP3K. It is able to activate both JNK and p38 pathways. Endogenous TAK1 is activated by TGF-beta, IL-1 and TNF. TAK1 can phosphorylate and act
- MAP2K6_phosphorylated_phosphorylated: level 1 if csa100 = 1 or csa92 = 1 or csa93 = 1 or csa94 = 1 or csa85 = 1 or csa91 = 1 or csa98 = 1 or csa83 = 1 or csa82 = 1 or csa95 = 1 or sa530 = 1; otherwise 0
   inputs: RTK/GRB2/SOS/RAS/MAP3K2_3_complex (activates), TNFRSF1A/TRADD/TRAF2/RIP1K/MAP3K2_3_complex (activates), TNFRSF1A/TRADD/TRAF2/RIP1K/MAP3K7_complex (activates), TNFRSF1B/TRAF2/MAP3K2_3_complex (activates), TNFRSF1B/TRAF2/MAP3K7_complex (activates), TNFRSF1A/TRADD/TRAF2/RIP1K/MAP3K5_complex (activates), TNFRSF1B/TRAF2/MAP3K5_complex (activates), IL1R1/IRAK1/MYD88/TRAF6/MAP3K7_complex (activates), TGFBR1/TGFBR2/TAB/MAP3K7_complex (activates), GADD45/MAP3K4_complex (activates), TAOK_phosphorylated (activates)
   References_begin: MLK3 and MLK2, two MAP3Ks of JNK pathway, can interact with Rac1 in a GTP-dependent manner. MEKK2 and MEKK3 can activate JNK, p38 and ERK pathways. TAO kinases are novel MAP3Ks that specifically regulate p38s. ASK1 is a MAP3K and can activate both JNK and p38 pathways. MEKK1 selectively activates the endogenous JNK pathway. MEKK1 can activate MEK4 and MEK7 in vivo. MEKK4 is a MAP3K and can activate both JNK and p38 pathways. TAK1 is a MAP3K. It is able to activate both JNK and p38 pathways. Endogenous TAK1 is activated by TGF-beta, IL-1 and TNF. TAK1 can phosphorylate and act
- MAPKAPK_phosphorylated: level 1 if sa397 = 1; otherwise 0
   inputs: p38_phosphorylated_phosphorylated_Cytoplasm (activates)
   References_begin: MAPKAPK2 and MAPKAPK3 are phosphorylated and activated by p38alpha and p38 beta. PMID:11274345 References_end
- MNK_phosphorylated: level 1 if sa397 = 1 or sa259 = 1; otherwise 0
   inputs: p38_phosphorylated_phosphorylated_Cytoplasm (activates), ERK_phosphorylated_phosphorylated_Cytoplasm (activates)
   References_begin: MNKs are cytoplasmic targets of ERK and p38. PMID:15187187 References_end
- MAX_phosphorylated: level 1 if sa397 = 1; otherwise 0
   inputs: p38_phosphorylated_phosphorylated_Cytoplasm (activates)
   References_begin: MAX is phosphorylated by p38, through complex formation (not represented here). PMID:11274345 References_end
- MYC: level 1 if sa682 = 1; otherwise 0
   inputs: MYC_gene (activates)
   References_begin: Translation References_end
- NFAT_phosphorylated: level 1 if sa423 = 1 and sa399 = 1; otherwise 0
   inputs: NFAT_Cytoplasm (activates), JNK_phosphorylated_phosphorylated_Cytoplasm (activates)
   References_begin: JNK could phosphorylate NFAT4 and NFAT2, inhibiting their nuclear translocation. PMID:11274345 References_end
- NFAT_Nucleus: level 1 if sa423 = 1; otherwise 0
   inputs: NFAT_Cytoplasm (activates)
   References_begin: JNK could phosphorylate NFAT4 and NFAT2, inhibiting their nuclear translocation. PMID:11274345 References_end
- TAOK_phosphorylated: level 1 if sa678 = 1; otherwise 0
   inputs: ATM (activates)
   References_begin: Ataxia telangiectasia mutated (ATM) is activated in response to DNA damage and directly phosphorylates TAOK. PMID:18855897 References_end
- FOS_phosphorylated: level 1 if (sa325 = 1 or sa260 = 1) and sa254 = 1; otherwise 0
   inputs: FOS (activates), RSK_phosphorylated_Nucleus (activates), ERK_phosphorylated_phosphorylated_Nucleus (activates)
   References_begin: Phosphorylation by both ERKs and their downstream RSKs can stabilise the c-Fos protein for several hours. The combination of these phosphorylations allows c-Fos sustained activity. PMID:16393692 References_end
- JUN_phosphorylated: level 1 if sa551 = 1; otherwise 0
   inputs: JNK_phosphorylated_phosphorylated_Nucleus (activates)
   References_begin: JNKs are the dominant kinases responsible for stress- and TNF-activated c-Jun phosphorylation. PMID:11274345 References_end
- ATF2_phosphorylated: level 1 if sa550 = 1 or sa551 = 1; otherwise 0
   inputs: p38_phosphorylated_phosphorylated_Nucleus (activates), JNK_phosphorylated_phosphorylated_Nucleus (activates)
   References_begin: ATF2 is a nuclear p38 target. ATF2 is a nuclear JNK target. PMID:20506250, PMID:11274345 References_end
- TP53: level 1 if (sa679 = 1 or sa700 = 1) and sa544 = 1; otherwise 0
   inputs: TP53_phosphorylated (activates), MDM2 (activates), AKT_phosphorylated (activates)
   References_begin: The Mdm2 protein is involved in an autoregulatory feedback loop with p53, thus controlling its activity. Increased p53 levels transactivate the MDM2 promoter causing its upregulation. The translated protein then binds to p53 and transports it to the proteasome for ubiquitin-mediated degradation. Effective recruitment of Akt by appropriate survival signals may lead to activation of Mdm2, inactivation of p53, and eventually inhibition of p53-dependent apoptosis. PMID:17158541, PMID:11850850 References_end
- TP53_phosphorylated: level 1 if (sa550 = 1 or sa678 = 1) and sa543 = 1; otherwise 0
   inputs: TP53 (activates), p38_phosphorylated_phosphorylated_Nucleus (activates), ATM (activates)
   References_begin: p53 is a nuclear p38 target. Activated p38 phosphorylates p53 at several residues, including Ser33, and thereby increases the transcriptional activity of p53. ATM phosphorylates p53 at ser15 and stabilize it. PMID:20506250, PMID:21614932, PMID:15140942 References_end
- DUSP1_don't care: level 1 if sa552 = 1 and sa388 = 1; otherwise 0
   inputs: DUSP1 (activates), ROS_simple_molecule (activates)
   References_begin: TNF-induced ROS cause oxidation and inhibition of DUSP1 and DUSP5. PMID:15766528 References_end
- p38_phosphorylated_phosphorylated_Nucleus: level 1 if sa397 = 1; otherwise 0
   inputs: p38_phosphorylated_phosphorylated_Cytoplasm (activates)
   References_begin: Modelling choices: - nuclear shuttling of activated p38 is assumed, similarly to ERK References_end
- JNK_phosphorylated_phosphorylated_Nucleus: level 1 if sa399 = 1; otherwise 0
   inputs: JNK_phosphorylated_phosphorylated_Cytoplasm (activates)
   References_begin: Modelling choices: - nuclear shuttling of activated JNK is assumed, similarly to ERK References_end
- DUSP1: level 1 if sa655 = 1; otherwise 0
   inputs: DUSP1_gene (activates)
   References_begin: Translation References_end
- DUSP5_don't care: level 1 if sa248 = 1 and sa388 = 1; otherwise 0
   inputs: DUSP5 (activates), ROS_simple_molecule (activates)
   References_begin: TNF-induced ROS cause oxidation and inhibition of DUSP1 and DUSP5. PMID:15766528 References_end
- MEK_phosphorylated_phosphorylated: level 1 if (csa92 = 1 or csa94 = 1 or csa100 = 1 or sa712 = 1) and sa264 = 1; otherwise 0
   inputs: MEK (activates), TNFRSF1A/TRADD/TRAF2/RIP1K/MAP3K2_3_complex (activates), TNFRSF1B/TRAF2/MAP3K2_3_complex (activates), RTK/GRB2/SOS/RAS/MAP3K2_3_complex (activates), RAF1_phosphorylated_Cytoplasm (activates)
   References_begin: MLK3 and MLK2, two MAP3Ks of JNK pathway, can interact with Rac1 in a GTP-dependent manner. MEKK2 and MEKK3 can activate JNK, p38 and ERK pathways MLK3 has the potential to positively regulate the ERK/MAPK pathway by directly phosphorylating and activating MEK. PMID:11274345, PMID:12738796 References_end
- PPP2CA_unknown: level 1 if sa397 = 1; otherwise 0
   inputs: p38_phosphorylated_phosphorylated_Cytoplasm (activates)
   References_begin: MEK is continuously dephosphorylated by PP2A (PPP2CA), whose activity is stimulated by p38: p38 activity increases the physical association between PP2A and MEK/ERK complex. PMID:18039929 References_end
- BCL2_gene: level 1 if sa330 = 1; otherwise 0
   inputs: CREB1_phosphorylated (activates)
   References_begin: CREB target genes (c-FOS, EGR-1, MKP1, BCL2, MMP13). PMID:19815709 References_end
- FOS_gene: level 1 if sa330 = 1 or sa251 = 1; otherwise 0
   inputs: CREB1_phosphorylated (activates), ELK1_phosphorylated (activates)
   References_begin: CREB target genes (c-FOS, EGR-1, MKP1, BCL2, MMP13). PMID:19815709 References_end References_begin: ELK1 induces c-fos expression. PMID:11274345 References_end
- EGR1_gene: level 1 if sa330 = 1; otherwise 0
   inputs: CREB1_phosphorylated (activates)
   References_begin: CREB target genes (c-FOS, EGR-1, MKP1, BCL2, MMP13). PMID:19815709 References_end
- DUSP1_gene: level 1 if sa330 = 1; otherwise 0
   inputs: CREB1_phosphorylated (activates)
   References_begin: CREB target genes (c-FOS, EGR-1, MKP1, BCL2, MMP13). PMID:19815709 References_end
- MMP13_gene: level 1 if sa330 = 1; otherwise 0
   inputs: CREB1_phosphorylated (activates)
   References_begin: CREB target genes (c-FOS, EGR-1, MKP1, BCL2, MMP13). PMID:19815709 References_end
- GADD45_gene: level 1 if sa544 = 1 or csa108 = 1 or csa109 = 1; otherwise 0
   inputs: TP53_phosphorylated (activates), Smad2/Smad4_complex (activates), Smad3/Smad4_complex (activates)
   References_begin: Expression of GADD45 is the culmination of a signaling pathway that requires prior expression of the tumor suppressor protein p53 which trans-activates the GADD45 gene. PMID:11274345 References_end References_begin: Activation of p38 by TGF-β is mediated mainly by Smad-dependent GADD45β expression and by its subsequent activation of MTK1. PMID:21614932 References_end References_begin: Activation of p38 by TGF-β is mediated mainly by Smad-dependent GADD45β expression and by its subsequent activation of MTK1. PMID:21614932 References_end
- CDKN1A_gene: level 1 if sa544 = 1 or sa707 = 1; otherwise 0
   inputs: TP53_phosphorylated (activates), STAT1_unknown (activates)
   References_begin: p53 target genes: p21WAF1, MDM2, PERP, NOXA, GADD45, DDB2. PMID:15856024 References_end References_begin: Cell growth arrest is induced by STAT1 through cyclin-dependent kinase inhibitor p21 WAF1/CIP1. PMID:8614832 References_end
- MDM2_gene: level 1 if sa544 = 1 and sa681 = 0; otherwise 0
   inputs: TP53_phosphorylated (activates), p14 (inhibits)
   References_begin: p53 target genes: p21WAF1, MDM2, PERP, NOXA, GADD45, DDB2. The MDM2 gene is transcriptionally inhibited by p14. PMID:15856024, PMID:17158541 References_end
- PERP_gene: level 1 if sa544 = 1; otherwise 0
   inputs: TP53_phosphorylated (activates)
   References_begin: p53 target genes: p21WAF1, MDM2, PERP, NOXA, GADD45, DDB2. PMID:15856024 References_end
- PMAIP1_gene: level 1 if sa544 = 1; otherwise 0
   inputs: TP53_phosphorylated (activates)
   References_begin: p53 target genes: p21WAF1, MDM2, PERP, NOXA, GADD45, DDB2. PMID:15856024 References_end
- DDB2_gene: level 1 if sa544 = 1; otherwise 0
   inputs: TP53_phosphorylated (activates)
   References_begin: p53 target genes: p21WAF1, MDM2, PERP, NOXA, GADD45, DDB2. PMID:15856024 References_end
- growth arrest_unknown: level 1 if sa702 = 1; otherwise 0
   inputs: p21 (activates)
   References_begin: Cell growth arrest is induced by STAT1 through cyclin-dependent kinase inhibitor p21 WAF1/CIP1. PMID:8614832 References_end
- apoptosis_unknown: level 1 if sa340 = 1 or sa278 = 1 or sa686 = 1 or sa661 = 1 or sa660 = 1; otherwise 0
   inputs: BAD (activates), CASP3 (activates), FOXO3_phosphorylated (activates), PMAIP1_gene (activates), PERP_gene (activates)
   References_begin: A mitochondrial pool of Raf-1 (C-RAF) molecules, which do not activate MEK, reportedly exert their prosurvival effects upstream of cytochrome c release by phosphorylating the pro-apoptotic Bcl-2 family member Bad. Phosphorylation of Bad results in its translocation to the cytosol and ultimately in the inhibition of cytochrome c release. PMID:12107820 References_end References_begin: Activated caspase-9 cleaves and activates caspase-3, leading to apoptosis. PMID:9390557 References_end References_begin: FOXO3a promotes apoptosis through activation of PUMA. PMID:20978166 Referen
- proliferation_unknown: level 1 if sa420 = 1 and sa419 = 1 and sa343 = 0 or sa692 = 1; otherwise 0
   inputs: MYC (activates), MAX_phosphorylated (activates), GSK3B_Cytoplasm (inhibits), p70_phosphorylated (activates)
   References_begin: MAX interacts with the transcription factor c-Myc enabling c-Myc to trans-activate at least a subset of its target genes. GSK3 is constitutively active in unstimulated cells and phosphorylates many proteins (including glycogen synthase, c-Myc, and cyclin D) to keep them in inactive states or promote their degradation. PMID:11274345, PMID:12040186 References_end References_begin: PDK1 is a PI3K target, leading to activation of p70 and subsequent cell growth. PMID:12040186 References_end
- MDM2: level 1 if sa659 = 1; otherwise 0
   inputs: MDM2_gene (activates)
   References_begin: Translation References_end
- CDKN2A_gene: level 1 if sa420 = 1; otherwise 0
   inputs: MYC (activates)
   References_begin: MYC activates p14 PMID:17158541 References_end
- p14: level 1 if sa680 = 1; otherwise 0
   inputs: CDKN2A_gene (activates)
   References_begin: Translation References_end
- MYC_gene: level 1 if sa328 = 1; otherwise 0
   inputs: MSK_phosphorylated (activates)
   References_begin: Translocation of ERK into the nucleus activates the mitogen activated and stress-activated protein kinase 1 (MSK1), a histone H3 kinase that can relax chromatin, thus making it more transcriptionally accessible. This alteration in the chromatin state induces MYC, a gene that encodes the c-Myc protein, a transcription factor that controls the cell cycle. PMID:17158541 References_end
- MST1_phosphorylated: level 1 if sa551 = 1; otherwise 0
   inputs: JNK_phosphorylated_phosphorylated_Nucleus (activates)
   References_begin: JNK phosphorylates MST1 at serine 82, which leads to the enhancement of MST1 activation. The activation of MST1 phosphorylates FOXO3 at serine 207 and promotes cell death. PMID:20028971 References_end
- FOXO3_phosphorylated: level 1 if sa684 = 1 and sa700 = 0; otherwise 0
   inputs: MST1_phosphorylated (activates), AKT_phosphorylated (inhibits)
   References_begin: JNK phosphorylates MST1 at serine 82, which leads to the enhancement of MST1 activation. The activation of MST1 phosphorylates FOXO3 at serine 207 and promotes cell death. Phosphorylation of FOXO3 by Akt creates a binding site for the 14-3-3 family of proteins. The complex of FOXO3 and 14-3-3 is retained in the cytosol, blocking transcription of genes normally stimulated by FOXO3. PMID:20028971, PMID:12040186 References_end
- p70_phosphorylated: level 1 if sa259 = 1 and sa698 = 1; otherwise 0
   inputs: ERK_phosphorylated_phosphorylated_Cytoplasm (activates), PDK1_unknown (activates)
   References_begin: PDK1 is a PI3K target, leading to activation of p70 (through phosphorylation) and subsequent cell growth. p70 activation requires both ERK cascade and PI3K/AKT cascade, at least in some cell types. PMID:12040186, PMID:11940578, PMID:10601235, PMID:11431469 References_end
- PI3K_phosphorylated: level 1 if csa113 = 1 or csa3 = 1; otherwise 0
   inputs: GRB2/GAB1_complex_Cytoplasm_1 (activates), RTK/Grb2/Sos/Ras_complex (activates)
   References_begin: Grb2 recruits the docking protein Gab1, which is tyrosine phosphorylated by FGFR, leading to recruitment and activation of the PI3K-Akt cell survival pathway. PI3K is a well characterised effector of RAS, through GRB2/SOS pathway. PMID:15567848, PMID:21779497 References_end
- PDK1_unknown: level 1 if sa696 = 1; otherwise 0
   inputs: PI3K_phosphorylated (activates)
   References_begin: PDK1 is a PI3K target, leading to activation of p70 and subsequent cell growth. Signaling proteins with pleckstrin-homology (PH) domains accumulate at sites of PI3K activation by directly binding to PI(3,4,5)P3. Of particular interest are the protein serine-threonine kinases Akt and phosphoinositide-dependent kinase 1 (PDK1). Association with PI(3,4,5)P3 at the membrane brings these proteins into proximity and facilitates phosphorylation of Akt by PDK1. This phosphorylation stimulates the catalytic activity of Akt, resulting in the phosphorylation of a host of other proteins
- AKT_phosphorylated: level 1 if sa698 = 1 and sa720 = 0; otherwise 0
   inputs: PDK1_unknown (activates), PTEN (inhibits)
   References_begin: PDK1 is a PI3K target, leading to activation of p70 and subsequent cell growth. Signaling proteins with pleckstrin-homology (PH) domains accumulate at sites of PI3K activation by directly binding to PI(3,4,5)P3. Of particular interest are the protein serine-threonine kinases Akt and phosphoinositide-dependent kinase 1 (PDK1). Association with PI(3,4,5)P3 at the membrane brings these proteins into proximity and facilitates phosphorylation of Akt by PDK1. This phosphorylation stimulates the catalytic activity of Akt, resulting in the phosphorylation of a host of other proteins
- p21_phosphorylated: level 1 if sa702 = 1 and sa700 = 1; otherwise 0
   inputs: p21 (activates), AKT_phosphorylated (activates)
   References_begin: p21 is a direct substrate of AKT and this may regulate the subcellular localisation of p21. Phosphorylation of p21 by AKT correlated with its exit from the nucleus and with increased cell cycle progression. PMID:11882383 References_end
- p21: level 1 if sa658 = 1; otherwise 0
   inputs: CDKN1A_gene (activates)
   References_begin: Translation References_end
- GSK3B_phosphorylated_Cytoplasm: level 1 if sa343 = 1 and sa700 = 1; otherwise 0
   inputs: GSK3B_Cytoplasm (activates), AKT_phosphorylated (activates)
   References_begin: Glycogen synthase kinase 3 (GSK3) is a target of Akt. This protein kinase is constitutively active in unstimulated cells and phosphorylates many proteins (including glycogen synthase, c-Myc, and cyclin D) to keep them in inactive states or promote their degradation. Phosphorylation of GSK3 (both alpha and beta isoforms) by Akt turns off the catalytic activity of this enzyme, resulting in the activation of pathways that are normally repressed by GSK3. PMID:12040186 References_end
- FRS2_phosphorylated: level 1 if sa22 = 1 and csa6 = 0 and sa711 = 0; otherwise 0
   inputs: RTK (activates), RTK/Grb2/Sos_complex (inhibits), SPRY_phosphorylated (inhibits)
   References_begin: FGF stimulation leads to phosphorylation of Shp2 on a tyrosine residue that forms a complex with an additional molecule of Grb2. Grb2/Sos complexes are thus recruited directly and indirectly via Shp2 upon tyrosine phosphorylation of FRS2a in response to growth factor stimulation. FGF-induced tyrosine phosphorylation of FRS2 results in complex formation with the adaptor protein Grb2 bound to Cbl by means of its SH3 domains. FGF-induced ternary complex formation among FRS2, Grb2, and Cbl results in ubiquitination and degradation of FRS2 and FGF receptor (FGFR). Spry is induced
- SPRY_phosphorylated: level 1 if sa259 = 1; otherwise 0
   inputs: ERK_phosphorylated_phosphorylated_Cytoplasm (activates)
   References_begin: Sprouty is induced by activated ERK, through phosphorylation on Tyr55. It positively regulates EGFR signalling by sequestering Cbl, whereas it negatively regulates FGFR signalling by sequestering Grb2 from FSR2. PMID:15173823 References_end
- RAF1_phosphorylated_Cytoplasm: level 1 if sa240 = 1 and csa110 = 1 and sa700 = 0; otherwise 0
   inputs: RAF1 (activates), Ca2+/DAG/PKC_complex (activates), AKT_phosphorylated (inhibits)
   References_begin: PKCalpha directly phosphorylates and activates Raf-1. Phosphorylation by Akt inhibits EGF-dependent activity of B-Raf and C-Raf. PMID:8321321, PMID:10869359 References_end
- PTEN_gene: level 1 if sa544 = 1; otherwise 0
   inputs: TP53_phosphorylated (activates)
   References_begin: p53 induces transcription of the PTEN gene and elevates cellular levels of the PTEN protein, which in turn inhibits activation of Akt. PMID:12217521 References_end
- PTEN: level 1 if sa719 = 1; otherwise 0
   inputs: PTEN_gene (activates)